FKBP6 (FK506 binding protein 6, 36kDa)
Signalling relations curated in SPIKE. Organism: Homo sapiens.

Downstream: FKBP6 inhibits (-) GAPDH by physical interaction [Jarczowski 2009, PMID 19001379]
Interacts with: HSP90AA1 [PMID 19001379]; CCNK (IP) [PMID 16189514, 16713569]; GAPDH [PMID 19001379]; NME7 (IP) [PMID 16189514]